Ortholog: MFS transporter, VNT family, synaptic vesicle glycoprotein 2
KEGG ortholog K06258
Symbol: SV2, SLC22B1_2_3

Pathways:
  ECM-receptor interaction (map04512)

Diseases:
  Early infantile epileptic encephalopathy (H00606)

Functional classification:
  KEGG Orthology (KO) > Brite Hierarchies > Protein families: signaling and cellular processes > Transporters
  Transporters > Major facilitator superfamily (MFS) > Protein transporters > Vesicular neurotransmitter transporter (VNT)

Genes in model organisms:
  Homo sapiens (human): SV2C, SV2B, SV2A
  Mus musculus (house mouse): Sv2a, Sv2b, Sv2c
  Drosophila melanogaster (fruit fly): CG3168
  Rattus norvegicus (rat): Sv2b, Sv2a, Sv2c
  Danio rerio (zebrafish): sv2bb, sv2ba, LOC101884074, sv2ca, sv2a, sv2

Cross-references:
  TC: 2.A.1.22

References:
  Janz R et al. SV2A and SV2B function as redundant Ca2+ regulators in neurotransmitter release. Neuron 24:1003-16 (1999) doi:10.1016/s0896-6273(00)81046-6
  Wan QF et al. SV2 acts via presynaptic calcium to regulate neurotransmitter release. Neuron 66:884-95 (2010) doi:10.1016/j.neuron.2010.05.010
  Yee SW and Giacomini KM. Emerging Roles of the Human Solute Carrier 22 Family. Drug Metab Dispos 50:1193-210 (2021) doi:10.1124/dmd.121.000702
